GABA catabolism (GABA shunt) (Dmel)
Organism: Drosophila melanogaster
Type: Gene Ontology causal activity model
Gene products: Gabat, Gat, Ssadh

Activities:
1. gamma-aminobutyric acid:sodium:chloride symporter activity, enabled by Gat [match to sequence model: PMID 16916974]
   gamma-aminobutyric acid zwitterion (located in extracellular region) => gamma-aminobutyric acid zwitterion (located in cytosol) [PMID 16916974]
   occurs in: plasma membrane [PMID 25033182]
   part of: gamma-aminobutyric acid transport [PMID 16916974]
2. gamma-aminobutyric acid transmembrane transporter activity, enabled by protein
   gamma-aminobutyric acid zwitterion (located in cytosol) => gamma-aminobutyric acid zwitterion (located in mitochondrial matrix)
   occurs in: mitochondrial inner membrane
   part of: gamma-aminobutyric acid transport
3. 4-aminobutyrate:2-oxoglutarate transaminase activity, enabled by Gabat [mutant phenotype: PMID 24637426]
   gamma-aminobutyric acid zwitterion (located in mitochondrial matrix) => 4-oxobutanoate [PMID 24637426]
   occurs in: mitochondrion [PMID 24637426]
   part of: GABA catabolic process (part of GABA shunt) [PMID 24637426]
4. succinate-semialdehyde dehydrogenase (NAD+) activity, enabled by Ssadh [direct assay: PMID 18252249]
   4-oxobutanoate => succinate(2-) [PMID 18252249]
   occurs in: mitochondrion [GO_REF:0000024]
   part of: GABA catabolic process (part of GABA shunt) [GO_REF:0000024]